Organism: Streptococcus pneumoniae (strain 70585)

Member: Bifunctional protein GlmU, gene glmU (SP70585_1029), UniProt C1C6W6, EC 2.7.7.23, 2.3.1.157
  alpha-D-glucosamine 1-phosphate + acetyl-CoA = N-acetyl-alpha-D-glucosamine 1-phosphate + CoA + H(+) [RHEA:13725]
  N-acetyl-alpha-D-glucosamine 1-phosphate + UTP + H(+) = UDP-N-acetyl-alpha-D-glucosamine + diphosphate [RHEA:13509]
  Cofactors: Mg(2+)
  Location: Cytoplasm
  Function: Catalyzes the last two sequential reactions in the de novo biosynthetic pathway for UDP-N-acetylglucosamine (UDP-GlcNAc). The C-terminal domain catalyzes the transfer of acetyl group from acetyl coenzyme A to glucosamine-1-phosphate (GlcN-1-P) to produce N-acetylglucosamine-1-phosphate (GlcNAc-1-P), which is converted into UDP-GlcNAc by the transfer of uridine 5-monophosphate (from uridine 5-triphosphate), a reaction catalyzed by the N-terminal domain.
  Evidence for the pathway: by sequence model

Pathway: LPS lipid A biosynthesis (bacterial outer membrane biogenesis) in Streptococcus pneumoniae (strain 70585).
